Oxidized mitochondrial DNA sensing by STING signaling promotes the antitumor effect of an irradiated immunogenic cancer cell vaccine
Oxidized mitochondrial DNA sensing by STING signaling promotes the antitumor effect of an irradiated immunogenic cancer cell vaccine. Chunju Fang, et al. Cell Mol Immunol. 2021 Sep;18(9):2211-2223. PMC8429462, F8

Oxidized mitochondrial DNA from irradiated tumor cells gains access to the cytoplasm of dendritic cells, subsequently activating the STING-TBK1-IRF3-type I interferon pathway and eliciting antitumor immunity. Irradiation induces tumor cell apoptosis, ROS release, and upregulation of the 8-OHG content, which results in oxidative mtDNA damage in tumor cells. After immunization with an irradiated tumor cell vaccine, oxidized mtDNA derived from tumor cells is transferred to the cytoplasm of DCs, which in turn activates STING-TBK1-IRF3 signaling in the DC cytoplasm and induces type I interferon production. Type I interferons enhance the cross-presentation of apoptotic tumor cell-derived antigens after irradiation and potentiate the proliferation of CD8+ T cells, leading to protective antitumor immunity. Moreover, a ROS scavenger (BHA) and an inhibitor of mtDNA polymerase γ (ddC) have the ability to impair CD8+ T cell proliferation by inhibiting oxidative mtDNA damage

Text mining of the figure suggests these Homo sapiens genes: DDC, IRF3, TBK1
Text mining of the figure suggests these Mus musculus genes: Ddc, Irf3, Tbk1
